trans,cis-hexadec-2,7-enoyl-coa (cpd16620) in ModelSEED biochemistry

Formed in:
- FAD + cis-hexadec-7-enoyl-coa <=> FADH2 + trans,cis-hexadec-2,7-enoyl-coa (rxn12275)
Consumed in:
- H2O + trans,cis-hexadec-2,7-enoyl-coa <=> cis-3-hydroxyhexadec-7-enoyl-coa (rxn12272)